Curated chemical-gene interactions, Comparative Toxicogenomics Database
Organism: Penaeus vannamei

Effects on cell and tissue processes:
- the compound results in increased positive regulation of innate immune response (PMID 30414490)

Compound: alpha phellandrene (MeSH C005403)
